RalBP1-associated Eps domain-containing protein
KEGG ortholog K20068
Symbol: REPS

Diseases
  Neurodegeneration with brain iron accumulation (H00833)

Functional classification
  KEGG Orthology (KO) > Brite Hierarchies > Protein families: genetic information processing > Membrane trafficking
  Membrane trafficking > Endocytosis > Clathrin-mediated endocytosis > Others

Genes in model organisms
  Homo sapiens (human): REPS1, REPS2
  Mus musculus (house mouse): Reps2, Reps1
  Drosophila melanogaster (fruit fly): Reps
  Caenorhabditis elegans (nematode): reps-1
  Rattus norvegicus (rat): Reps1, Reps2
  Danio rerio (zebrafish): reps2, reps1

References
  Dergai O et al. Intersectin 1 forms complexes with SGIP1 and Reps1 in clathrin-coated pits. Biochem Biophys Res Commun 402:408-13 (2010) doi:10.1016/j.bbrc.2010.10.045
  Tomassi L et al. The central proline rich region of POB1/REPS2 plays a regulatory role in epidermal growth factor receptor endocytosis by binding to 14-3-3 and SH3 domain-containing proteins. BMC Biochem 9:21 (2008) doi:10.1186/1471-2091-9-21
